MNXR150418: geraniol,[reduced NADPH---hemoprotein reductase]:oxygen oxidoreductase (8-hydroxylating)

Reaction: (6E)-8-hydroxygeraniol + [Oxidized NADPH---hemoprotein reductase] + H2O = [Reduced NADPH---hemoprotein reductase] + O2 + (2E)-geraniol
Not balanced or not checked.
EC numbers: 1.14.14.83 (geraniol 8-hydroxylase)

The same reaction in each source database:
- KEGG R08785 (geraniol,[reduced NADPH---hemoprotein reductase]:oxygen oxidoreductase (8-hydroxylating)): Geraniol + [Reduced NADPH---hemoprotein reductase] + Oxygen <=> (6E)-8-Hydroxygeraniol + [Oxidized NADPH---hemoprotein reductase] + H2O
